Sem1 (MGI:MGI:109238)
GO-CAM causal activity model. Organism: Mus musculus.

Annotated activities:
- Sem1 acts causally upstream of or within double-strand break repair via homologous recombination [mutant phenotype: PMID 15359272]
- Sem1 has protein binding; input Brca2 [physical interaction: PMID 12228710]